Organism: Shigella flexneri serotype 5b (strain 8401)

Sub-pathway: 5-amino-1-(5-phospho-D-ribosyl)imidazole-4-carboxamide from 5-amino-1-(5-phospho-D-ribosyl)imidazole-4-carboxylate
Step 1 of 2: Phosphoribosylaminoimidazole-succinocarboxamide synthase, gene purC (SFV_2521), UniProt Q0T241, EC 6.3.2.6
  5-amino-1-(5-phospho-D-ribosyl)imidazole-4-carboxylate + L-aspartate + ATP = (2S)-2-[5-amino-1-(5-phospho-beta-D-ribosyl)imidazole-4-carboxamido]succinate + ADP + phosphate + 2 H(+) [RHEA:22628]
  Evidence for the pathway: by sequence model

Sub-pathway: 5-formamido-1-(5-phospho-D-ribosyl)imidazole-4-carboxamide from 5-amino-1-(5-phospho-D-ribosyl)imidazole-4-carboxamide (10-formyl THF route)
Step 1 of 1: Bifunctional purine biosynthesis protein PurH, gene purH (SFV_4078), UniProt Q0SXZ4, EC 2.1.2.3, 3.5.4.10
  (6R)-10-formyltetrahydrofolate + 5-amino-1-(5-phospho-beta-D-ribosyl)imidazole-4-carboxamide = 5-formamido-1-(5-phospho-D-ribosyl)imidazole-4-carboxamide + (6S)-5,6,7,8-tetrahydrofolate [RHEA:22192]
  IMP + H2O = 5-formamido-1-(5-phospho-D-ribosyl)imidazole-4-carboxamide [RHEA:18445]
  Evidence for the pathway: by sequence model

Sub-pathway: IMP from 5-formamido-1-(5-phospho-D-ribosyl)imidazole-4-carboxamide
Step 1 of 1: Bifunctional purine biosynthesis protein PurH, gene purH (SFV_4078), UniProt Q0SXZ4, EC 2.1.2.3, 3.5.4.10
  (6R)-10-formyltetrahydrofolate + 5-amino-1-(5-phospho-beta-D-ribosyl)imidazole-4-carboxamide = 5-formamido-1-(5-phospho-D-ribosyl)imidazole-4-carboxamide + (6S)-5,6,7,8-tetrahydrofolate [RHEA:22192]
  IMP + H2O = 5-formamido-1-(5-phospho-D-ribosyl)imidazole-4-carboxamide [RHEA:18445]
  Evidence for the pathway: by sequence model

Sub-pathway: N(2)-formyl-N(1)-(5-phospho-D-ribosyl)glycinamide from N(1)-(5-phospho-D-ribosyl)glycinamide (formate route)
Step 1 of 1: Formate-dependent phosphoribosylglycinamide formyltransferase, gene purT (SFV_1851), UniProt Q0T3V7, EC 6.3.1.21
  N(1)-(5-phospho-beta-D-ribosyl)glycinamide + formate + ATP => N(2)-formyl-N(1)-(5-phospho-beta-D-ribosyl)glycinamide + ADP + phosphate + H(+) [RHEA:24829]
  Evidence for the pathway: by sequence model

Sub-pathway: 5-amino-1-(5-phospho-D-ribosyl)imidazole from N(2)-formyl-N(1)-(5-phospho-D-ribosyl)glycinamide
Step 2 of 2: Phosphoribosylformylglycinamidine cyclo-ligase, gene purM (SFV_2544), UniProt Q0T221, EC 6.3.3.1
  2-formamido-N(1)-(5-O-phospho-beta-D-ribosyl)acetamidine + ATP = 5-amino-1-(5-phospho-beta-D-ribosyl)imidazole + ADP + phosphate + H(+) [RHEA:23032]
  Location: Cytoplasm
  Evidence for the pathway: by sequence model

Pathway: IMP biosynthesis via de novo pathway (purine metabolism) in Shigella flexneri serotype 5b (strain 8401).
